Relations of Homo sapiens beta-D-glucoside in HumanCyc, through Pathway Commons
The pairs below are inferred automatically from reactions and complexes. Any citations are for those, not for the pair itself.

beta-D-glucoside is used to produce D-glucopyranose.